Organism: Homo sapiens

## Subunits
Nuclear pore complex protein Nup107 (NUP107, UniProt P57740). Plays a role in the nuclear pore complex (NPC) assembly and/or maintenance. Required for the assembly of peripheral proteins into the NPC. May anchor NUP62 to the NPC.
Nuclear pore complex protein Nup133 (NUP133, UniProt Q8WUM0). Involved in poly(A)+ RNA transport.
Nuclear pore complex protein Nup160 (NUP160, UniProt Q12769). Involved in poly(A)+ RNA transport.
Nucleoporin Nup37 (NUP37, UniProt Q8NFH4). Component of the Nup107-160 subcomplex of the nuclear pore complex (NPC). The Nup107-160 subcomplex is required for the assembly of a functional NPC. The Nup107-160 subcomplex is also required for normal kinetochore microtubule attachment, mitotic progression and chromosome segregation.
Nucleoporin Nup43 (NUP43, UniProt Q8NFH3). Component of the Nup107-160 subcomplex of the nuclear pore complex (NPC). The Nup107-160 subcomplex is required for the assembly of a functional NPC. The Nup107-160 subcomplex is also required for normal kinetochore microtubule attachment, mitotic progression and chromosome segregation.
Nuclear pore complex protein Nup85 (NUP85, UniProt Q9BW27). Essential component of the nuclear pore complex (NPC) that seems to be required for NPC assembly and maintenance. As part of the NPC Nup107-160 subcomplex plays a role in RNA export and in tethering NUP98/Nup98 and NUP153 to the nucleus. The Nup107-160 complex seems to be required for spindle assembly during mitosis. NUP85 is required for membrane clustering of CCL2-activated CCR2. Seems to be involved in CCR2-mediated chemotaxis of monocytes and may link activated CCR2 to the phosphatidyl-inositol 3-kinase-Rac-lammellipodium protrusion cascade.
Nuclear pore complex protein Nup98-Nup96 (NUP98, UniProt P52948). Plays a role in the nuclear pore complex (NPC) assembly and/or maintenance. Nup98 and Nup96 are involved in the bidirectional transport across the NPC. May anchor NUP153 and TPR to the NPC.
Protein SEC13 homolog (SEC13, UniProt P55735). Functions as a component of the nuclear pore complex (NPC) and the COPII coat. At the endoplasmic reticulum, SEC13 is involved in the biogenesis of COPII-coated vesicles. As a component of the GATOR2 complex, inhibits GATOR1 complex, an inhibitor of the amino acid-sensing branch of the TORC1 pathway.
Nucleoporin SEH1 (SEH1L, UniProt Q96EE3). Component of the Nup107-160 subcomplex of the nuclear pore complex (NPC). The Nup107-160 subcomplex is required for the assembly of a functional NPC. The Nup107-160 subcomplex is also required for normal kinetochore microtubule attachment, mitotic progression and chromosome segregation. This subunit plays a role in recruitment of the Nup107-160 subcomplex to the kinetochore. As a component of the GATOR2 complex, inhibits GATOR1 complex, an inhibitor of the amino acid-sensing branch of the TORC1 pathway.

Enzyme or complex: Nup 107-160 subcomplex